CYB561: pathway-derived functional interactions
Reactome functional interaction network. Organism: Homo sapiens.

- CYB561 is acted on by [expression control] MYC.